Organisms with evidence: Hordeum vulgare, Linum usitatissimum, Lupinus angustifolius, Nicotiana tabacum, Pisum sativum, Sorghum bicolor, Spinacia oleracea
Source: PlantCyc 17.0

Reaction steps:
1. L-cysteine + hydrogen cyanide <=> hydrogen sulfide + 3-cyano-L-alanine + H+ (EC 4.4.1.9)
   enzyme: L-3-cyanoalanine synthase [Arabidopsis thaliana], encoded by AT3G61440; evidence: PMID 10889265. Note: The cDNA encoding the β-cyanolanine synthase (CAS) involved in the degradation of cyanide was identified and partially characterized in Arabidopsis thaliana. The molecular function was confirmed by recombinant expression of the gene in E. coli and by the specific inhibition of the enzyme using CAS-raised antibodies.
   enzyme: β-cyano-L-alanine synthase [Spinacia oleracea], encoded by G-8872; activated by pyridoxal 5'-phosphate; inhibited by hydroxylamine, sodium tetrahydridoborate; evidence: PMID 10889265. Note: β-cyanoalanine synthase and cysteine synthase share structural and functional similarities. In Arabidopsis and spinach, β-cyanoalanine synthase is the mitochondrial cysteine synthase isoform which has high β-cyanoalanine synthase activity and low cysteine synthase activity. In addition to the mitochondrial isoform, the spinach cytosolic and chloroplastic cysteine synthase isoforms also showed low β-cyanoalanine synthase activities. The enzyme is a homodimer. Each subunit contains one molecule of pyridoxal 5'-phosphate. The addition of 5'-phosphate had an accelerating effect of enzyme activity. The enzyme activity increased 30% with addition of 1mM 5'-phosphate.
2. H+ + 2 H2O + 3-cyano-L-alanine => ammonium + L-aspartate (EC 3.5.5.4)
   enzyme: beta cyanoalanine hydrolysis [Zea mays], encoded by Zm00001d017352; evidence: PMID 18182427. Note: This heterodimer has activity both with indole-3-acetonitrile, and with beta-cyanoalanine as substrates.
   enzyme: 3-cyano-L-alanine nitrilase [Arabidopsis thaliana], encoded by NIT4 (AT5G22300)
3. H+ + H2O + 3-cyano-L-alanine => L-asparagine (EC 4.2.1.65)
   enzyme: 3-cyanoalanine hydratase [Arabidopsis thaliana], encoded by NIT4 (AT5G22300)
   follows step 1

Genes (4): AT3G61440, G-8872, Zm00001d017352, NIT4

Pathway name: cyanide detoxification I

Identifier: ASPSYNII-PWY
Pathway class: Cyanide Detoxification
Expected taxonomic range: Embryophyta
References: PMID 4798760, 11060302, 17064775, 4627358, 1055433, 10845460, 10889265

Summary:
Since the early 1960s, studies have shown that C-14 labelled hydrocyanic acid can be incorporated to asparagine in the seedlings of an array of plants, including sorghum, barley, pea, flax, and soybean [PMID 4798760]. Enzymes that catalyze the two sequential reactions, β-cyanoalanine synthase and β-cyanoalanine hydrolase have been isolated and their enzyme activities have been confirmed in Arabidopsis and other higher plants[PMID 4627358, 11060302, 1055433, 10845460, 10889265]. However the significance of this pathway in asparagine biosynthesis is still not clear. It is argued that it may only serve a role in cyanide detoxification[PMID 4627358, 11060302]. Cyanide is toxic to all living cells. It is a by-product of ethylene biosynthesis in plants (see ethene biosynthesis I (plants)) and is detoxified to β-cyanoalanine, a non-protein amino acid. β-cyanoalanine is wide-spread in higher plants and is neurotoxic to many animals. It can serve as a plant defense molecule against predators. In many plants, β-cyanoalanine can be further metabolized to asparagine and aspartate[PMID 11060302]. In addition to be a byproduct of ethylene biosynthesis, cyanide is also released from cyanogenic plants, as a defense mechanism (see linamarin degradation).
